# sucrose 6(F)-phosphate phosphorylase
KEGG ortholog K21350
EC: 2.4.1.329

Functional classification
KEGG Orthology (KO) > Not Included in Pathway or Brite > Unclassified: metabolism > Enzymes with EC numbers
Enzymes > 2. Transferases > 2.4  Glycosyltransferases > 2.4.1  Hexosyltransferases > 2.4.1.329  sucrose 6F-phosphate phosphorylase

Cross-references
COG: COG0366
CAZy: GH13

References
Verhaeghe T et al. The quest for a thermostable sucrose phosphorylase reveals sucrose 6'-phosphate phosphorylase as a novel specificity. Appl Microbiol Biotechnol 98:7027-37 (2014) doi:10.1007/s00253-014-5621-y
